# FCRL6 (Fc receptor like 6)

Organism: Homo sapiens
Source: PhosphoSitePlus regulatory sites

Modified sites with a known effect (1):
- Y371 phosphorylation: GKDEGVVySVVHRTS | function: molecular association, regulation | protein binding: SHP-2 (induced) | PMID 17213291

Protein type: Membrane protein, integral
UniProt: Q6DN72
